A human gene variant entry

## Variations
- mutations; OmimVar: 604395

## Networks
- Mismatch repair (nt06503)

## Diseases
- Hereditary nonpolyposis colorectal cancer (H02565)

The variant described above: MLH3 mutation
KEGG variant 27030v1, Homo sapiens
Type: Loss of function
Gene: MLH3  DNA mismatch repair protein Mlh3 isoform 1

## References
- Korhonen MK et al. The first functional study of MLH3 mutations found in cancer patients. Genes Chromosomes Cancer 47:803-9 (2008) doi:10.1002/gcc.20581
